Kinetic measurements of one enzymatic reaction
Bos taurus: prostaglandin-F synthase (EC 1.1.1.188), AKR1C3 (P52897). Source: Purification and characterization of prostaglandin F synthase from bovine liver (PMID 1605628).
  - forward direction; tissue liver; rate law Michaelis-Menten; pH 6.5, 37 °C; concentration(Prostaglandin D3) 0 to 0.00015 M, Km(Prostaglandin D3) 5.6e-06 M, Vmax 1.483e-06 mol s^-1 g^-1, concentration(NADPH) 0.0005 M

Reaction: H+ + NADPH + Prostaglandin D3 <-> NADP+ + Prostaglandin F3alpha (SABIO-RK)